epoxomicin
Rattus norvegicus, Comparative Toxicogenomics Database, MeSH C078846

Epoxomicin results in decreased expression of mRNA:
- Pacrg, Prkn (PMID 18586549)

Epoxomicin results in increased expression of protein:
- Optn (PMID 21059646)

Epoxomicin results in decreased expression of protein alternative form:
- Pdyn (PMID 17670969)

Interactions in context:
- epoxomicin inhibits the reaction [PRKN protein results in decreased susceptibility to Ceramides] (PMID 12588799)

Effects on cell and tissue processes:
- epoxomicin results in increased apoptotic process, in PC12 Cells (PMID 19429084)
- Sirolimus inhibits the reaction [epoxomicin results in increased apoptotic process], in PC12 Cells (PMID 19429084)
- epoxomicin results in increased autophagy, in PC12 Cells (PMID 19429084)
- epoxomicin inhibits the reaction [AGT protein modified form results in increased negative regulation of autophagosome assembly], in Myocytes, Cardiac (PMID 35218467)
- epoxomicin promotes the reaction [PNPLA2 protein inhibits the reaction [AGT protein modified form results in increased negative regulation of autophagosome assembly]], in Myocytes, Cardiac (PMID 35218467)
- epoxomicin inhibits the reaction [AGT protein modified form results in increased negative regulation of autophagosome maturation], in Myocytes, Cardiac (PMID 35218467)
- epoxomicin promotes the reaction [PNPLA2 protein inhibits the reaction [AGT protein modified form results in increased negative regulation of autophagosome maturation]], in Myocytes, Cardiac (PMID 35218467)
